EC 1.1.1.B3: (S)-specific secondary alcohol dehydrogenase (BRENDA) (part 1 of 2)
Reaction: (S)-R-CHOH-R' + NAD+ = R-CO-R' + NADH + H+
Class: Oxidoreductases > Acting on the CH-OH group of donors > With NAD+ or NADP+ as acceptor
Synonyms: (S)-1-phenylethanol dehydrogenase, (S)-1-phenylethanolsynthase, acetophenone reductase, ADH, ADH-A, ADH1, ADH2, ADHTt, APRD, carbonyl reductase (NADH, specific for (S)-configuration of alcohol), CRII, More, NAD+-dependent (S)-stereospecific alcohol dehydrogenase, NAD+-dependent ADH, PED, S-ADH, SADH, Scr2, SDR, short chain dehydrogenase, short-chain NAD(H)-dependent alcohol dehydrogenase, SOU1, SPES, TtADH
BRENDA pathways: non-pathway related; phenylalanine metabolism
KEGG pathways: Microbial metabolism in diverse environments; Phenylalanine metabolism
MetaCyc pathways: 4-ethylphenol degradation (anaerobic); L-phenylalanine degradation III; bisphenol A degradation; ethylbenzene degradation (anaerobic); phenylethanol biosynthesis; pyruvate fermentation to hexanol (engineered)

Protein in Thermus thermophilus: studied in [Pennacchio 2008, Rocha-Martin 2009]
Natural substrates and products in Thermus thermophilus: (S)-1-phenylethanol + NAD+ <=> acetophenone + NADH + H+ [Rocha-Martin 2009]
Substrates and products in Thermus thermophilus: (S)-1-phenylethanol + NAD+ <=> 1 phenylethanone + NADH + H+ (99% ethanoselective reaction) [Pennacchio 2008]; (S)-alpha-tetralol + NAD+ <=> alpha-tetralone + NADH + H+ (99% ethanoselective reaction) [Pennacchio 2008]; 1-indanone + NADH + H+ -> (S)-1-indanol + NAD+ (product: 99% enantiomeric excess after 6 h at 50°C) [Pennacchio 2008]; 2,2,2-trifluoroacetophenone + NADH + H+ <=> ? (completely enantioselective reaction) [Pennacchio 2008]; acetophenone + NADH + H+ <=> (S)-1-phenylethanol + NAD+ (completely enantioselective reaction; product: 99% enantiomeric excess after 6 h at 50°C) [Pennacchio 2008]; alpha-tetralone + NADH + H+ <=> (S)-alpha-tetralol + NAD+ (completely enantioselective reaction; product: 99% enantiomeric excess after 6 h at 50°C) [Pennacchio 2008]; substrate specificity of ADHTt in the oxidation and the reduction reactions depends on the substrate, cf. (R)-specific secondary alcohol dehydrogenase, detailed overview. The enzyme shows a high reduction rate with halogenated aryl ketones, such as 2,2,2-trifluoroacetophenone, 2-chloroacetophenone, and 4-chlorobutyrophenone, and with aryl diketones, such as 1-phenyl-1,2-propanedione, although it is not active on benzil, i.e. diphenylethanedione. ADHTt proves to be very effective in reducing aryl alpha-keto esters, although it is not active on aliphatic alpha-keto esters and aryl beta-keto ester. Critical role of the D37 residue in discriminating NAD(H) from NADP(H) [Pennacchio 2008]; rac-1-indanol + NAD+ <=> 1-indanone + NADH + H+ (3900% activity compared to (S)-1-phenylethanol) [Pennacchio 2008]; rac-alpha-tetralol + NAD+ <=> alpha-tetralone + NADH + H+ (2700% activity compared to (S)-1-phenylethanol) [Pennacchio 2008]; (S)-1-phenylethanol + NAD+ <=> acetophenone + NADH + H+ (asymmetric reduction of acetophenone to produce (S)-1-phenylethanol, with an enantiomeric excess of more than 99%) [Rocha-Martin 2009]
Cofactors in Thermus thermophilus: the enzyme shows no activity with NADP(H) [Pennacchio 2008]; NAD+ (critical role of the D37 residue in discriminating NAD(H) from NADP(H)) [Pennacchio 2008]; NADH (critical role of the D37 residue in discriminating NAD(H) from NADP(H)) [Pennacchio 2008]; NAD+ [Rocha-Martin 2009]; NADH [Rocha-Martin 2009]
Metals and ions in Thermus thermophilus: EDTA (activates to 127% activity compared to the control activity at 1 mM and to 163% at 10 mM) [Pennacchio 2008]; K+ (activates to 167% activity compared to the control activity at 1 mM and to 193% at 100 mM) [Pennacchio 2008]; Li+ (activates to 127% activity compared to the control activity at 1 mM and to 178% at 100 mM) [Pennacchio 2008]; Na+ (activates to 179 at 100 mM) [Pennacchio 2008]; Zn2+ (activates to 114% activity compared to the control activity at 1 mM) [Pennacchio 2008]
Activators (+) in Thermus thermophilus: o-phenanthroline (activates to 108% activity compared to the control activity at 0.1 mM and to 109% at 1 mM) [Pennacchio 2008]
Inhibitors (-) in Thermus thermophilus: 1-butyl-3-methylimidazolium tetrafluoroborate (65% inhibition at 2 mM) [Pennacchio 2008]; Ca2+ (10% inhibition at 1 mM and 30% at 100 mM) [Pennacchio 2008]; Cu2+ (23% inhibition at 1 mM) [Pennacchio 2008]; Hg2+ (67% inhibition at 1 mM) [Pennacchio 2008]; iodoacetate (5% inhibition at 1 mM) [Pennacchio 2008]; Mg2+ (33% inhibition at 100 mM) [Pennacchio 2008]; no effects by 5 mM 2-mercaptoethanol [Pennacchio 2008]
KM in Thermus thermophilus: kinetics and substrate specificity, overview [Pennacchio 2008]; 4.2 mM for (S)-1-indanol (pH 6.0, 65°C, recombinant enzyme, reduction reaction) [Pennacchio 2008]; 5.1 mM for rac-1-indanol (pH 6.0, 65°C, recombinant enzyme, reduction reaction) [Pennacchio 2008]; 5.3 mM for rac-alpha-tetralol (pH 6.0, 65°C, recombinant enzyme, reduction reaction) [Pennacchio 2008]; 5.8 mM for alpha-tetralone (pH 6.0, 65°C, recombinant enzyme, reduction reaction) [Pennacchio 2008]; 27.6 mM for 1-Indanone (pH 6.0, 65°C, recombinant enzyme, reduction reaction) [Pennacchio 2008]
kcat in Thermus thermophilus: 7.7 s-1 for alpha-tetralone (pH 6.0, 65°C, recombinant enzyme, reduction reaction) [Pennacchio 2008]; 8.3 s-1 for 1-Indanone (pH 6.0, 65°C, recombinant enzyme, reduction reaction) [Pennacchio 2008]; 45.7 s-1 for rac-1-indanol (pH 6.0, 65°C, recombinant enzyme, reduction reaction) [Pennacchio 2008]; 48.1 s-1 for rac-alpha-tetralol (pH 6.0, 65°C, recombinant enzyme, reduction reaction) [Pennacchio 2008]; 61.4 s-1 for (S)-1-indanol (pH 6.0, 65°C, recombinant enzyme, reduction reaction) [Pennacchio 2008]
Specific activity in Thermus thermophilus: 151.1 µmol/min/mg (substrate: (S)-1-phenylethanol) [Pennacchio 2008]; 1.5 µmol/min/mg (immobilized recombinant enzyme) [Rocha-Martin 2009]
Variants in Thermus thermophilus: covalent immobilization of the purified recombinant enzyme on different supports, i.e. on glyoxyl agarose, amino epoxy agarose, CNBr-activated sepharose, monoaminoethyl-N-ethylagarose-glutaraldehyde, monoaminoethyl-N-ethyl agarose, or polyethyleneimine agarose, immobilized enzyme activities, overview [Rocha-Martin 2009]
Subunits in Thermus thermophilus: tetramer (4 * 26961, recombinant enzyme, mass spectrometry, 4 * 26000, recombinant enzyme, SDS-PAGE) [Pennacchio 2008]; tetramer [Rocha-Martin 2009]
Molecular weight in Thermus thermophilus: 26000 Da (4 * 26961, recombinant enzyme, mass spectrometry, 4 * 26000, recombinant enzyme, SDS-PAGE) [Pennacchio 2008]; 26961 Da (4 * 26961, recombinant enzyme, mass spectrometry, 4 * 26000, recombinant enzyme, SDS-PAGE) [Pennacchio 2008]; 71000 Da (about, recombinant enzyme, gel filtration in absence of NaCl) [Pennacchio 2008]; 105000 Da (about, recombinant enzyme, gel filtration in presence of 0.15 M NaCl) [Pennacchio 2008]; 140000 Da (recombinant enzyme, gel filtration) [Rocha-Martin 2009]
pH optimum in Thermus thermophilus: 6 (reduction reaction) [Pennacchio 2008]; 10 (oxidation reaction) [Pennacchio 2008]; 7 [Rocha-Martin 2009]
pH range in Thermus thermophilus: 6-7.7 (reduction reaction, high activity) [Pennacchio 2008]; 9-10 (oxidation reaction, high activity) [Pennacchio 2008]
Temperature optimum in Thermus thermophilus: 60 °C (oxidation reaction) [Pennacchio 2008]; 65 °C (reduction reaction) [Pennacchio 2008]; 73 °C [Rocha-Martin 2009]
Temperature range in Thermus thermophilus: 25-73 °C (the enzyme displays activity at temperatures up to 73°C) [Pennacchio 2008]
pH stability in Thermus thermophilus: 7 (after a thermal treatment at pH 7.0 and 70°C for 1 h, the remaining TtADH activity is over 90%, while the soluble protein concentration decreases by a 85%) [Rocha-Martin 2009]
Thermal stability in Thermus thermophilus: 50 °C (24 h, purified recombinant enzyme, 142% inactivation) [Pennacchio 2008]; 60 °C (24 h, purified recombinant enzyme, 134% inactivation) [Pennacchio 2008]; 70 °C (24 h, purified recombinant enzyme, 107% inactivation) [Pennacchio 2008]; 90 °C (30 min, purified recombinant enzyme, 50% inactivation) [Pennacchio 2008]; the thermal stability of the enzyme adsorbed by ionic exchange is very similar to the stability of the covalently immobilized enzymes in the pH range 5-9, thermal inactivation kinetics, overview [Rocha-Martin 2009]; 70 °C (after a thermal treatment at pH 7.0 and 70°C for 1 h, the remaining TtADH activity is over 90%, while the soluble protein concentration decreases by a 85%) [Rocha-Martin 2009]; 90 °C (half-life is 30 min) [Rocha-Martin 2009]
Organic solvents in Thermus thermophilus: the enzyme shows a good tolerance to common organic solvents [Pennacchio 2008]
Cloning in Thermus thermophilus: expression in Escherichia coli strain BL21(DE3) [Pennacchio 2008, Rocha-Martin 2009]
Purification in Thermus thermophilus: recombinant enzyme 11fold to homogeneity from Escherichia coli strain BL21(DE3) by heat denaturation of host proteins, anion exchange chromatography and gel filtration [Pennacchio 2008]; by heat treatment at 70°C and/or adsorption chromatography on an IDA-Cu2+ support, both methods combined result in 8.8fold purification [Rocha-Martin 2009]
Application in Thermus thermophilus: synthesis (the enzyme is useful in production of chiral compounds for organic synthesis) [Pennacchio 2008]; synthesis (the immobilized enzyme is utilized in the asymmetric reduction of acetophenone to produce (S)-1-phenylethanol, with an enantiomeric excess of more than 99%) [Rocha-Martin 2009]
Names used in Thermus thermophilus: ADHTt [Pennacchio 2008]; the enzyme belongs to the short-chain dehydrogenase/reductase, SDR, superfamily [Pennacchio 2008]; short-chain NAD(H)-dependent alcohol dehydrogenase [Pennacchio 2008]; the enzyme belongs to the short-chain dehydrogenases/reductase superfamily [Rocha-Martin 2009]; TtADH [Rocha-Martin 2009]

Protein in Aromatoleum aromaticum: studied in [Dudzik 2015]
Natural substrates and products in Aromatoleum aromaticum: (S)-1-phenylethanol + NAD+ <=> acetophenone + NADH + H+ [Dudzik 2015]
Substrates and products in Aromatoleum aromaticum: (R)-3-phenyl-1-indanol + NADH + H+ <=> (R)-3-phenyl-1-indanol + NAD+ (100% (S)-enantiospecific product) [Dudzik 2015]; (S)-1-phenylethanol + NAD+ <=> acetophenone + NADH + H+ (the enzyme catalyzes the stereospecific oxidation of (S)-1-phenylethanol to acetophenone during anaerobic ethylbenzene mineralization, but also the reverse reaction, i.e. NADH-dependent enantioselective reduction of acetophenone to (S)-1-phenylethanol, high enantioselectivity of the reaction) [Dudzik 2015]; (S)-1-[4-(1-hydroxyethyl)phenyl]-methylketone + NADH + H+ <=> (S)-1-(4-(1-hydroxy-ethyl)-phenyl)-ethanol + NAD+ (100% (S)-enantiospecific product) [Dudzik 2015]; (S)-3-phenyl-1-indanone + NADH + H+ <=> (S)-3-phenyl-1-indanol + NAD+ (100% (S)-enantiospecific product) [Dudzik 2015]; 1-(furan-2-yl)methylketone + NADH + H+ <=> (S)-1-(furan-2-yl)ethanol + NAD+ (100% (S)-enantiospecific product) [Dudzik 2015]; 1-indanone + NADH + H+ <=> (S)-1-indanol + NAD+ (100% (S)-enantiospecific product) [Dudzik 2015]; 1-tetralone + NADH + H+ <=> (S)-1,2,3,4-tetrahydronaphthalen-1-ol + NAD+ (100% (S)-enantiospecific product) [Dudzik 2015]; 2'-fluoroacetophenone + NADH + H+ <=> (S)-1-(2-fluorophenyl)ethanol + NAD+ (100% (S)-enantiospecific product) [Dudzik 2015]; 2'-hydroxyacetophenone + NADH + H+ <=> (S)-2-(1-hydroxyethyl)phenol + NAD+ (100% (S)-enantiospecific product) [Dudzik 2015]; 2,2,2-trifluoroacetophenone + NADH + H+ <=> (S)-1-phenyl-2,2,2-trifluoroethan-1-ol + NAD+ (100% (S)-enantiospecific product) [Dudzik 2015]; 2,2-dichloroacetophenone + NADH + H+ <=> (S)-2,2-dichloro-1-phenylethanol + NAD+ (100% (S)-enantiospecific product) [Dudzik 2015]; 2,2-difluoroacetophenone + NADH + H+ <=> (S)-2,2-difluoro-1-phenylethan-1-ol + NAD+ (100% (S)-enantiospecific product) [Dudzik 2015]; 2,4'-dichloroacetophenone + NADH + H+ <=> (S)-2-chloro-1-(4-chloro-phenyl)-ethanol + NAD+ (100% (S)-enantiospecific product) [Dudzik 2015]; 2-acetylpyridine + NADH + H+ <=> (S)-1-(pyridin-2-yl)ethanol + NAD+ (100% (S)-enantiospecific product) [Dudzik 2015]; 2-acetylthiophene + NADH + H+ <=> (S)-1-(thiophen-2-yl)ethanol + NAD+ (100% (S)-enantiospecific product) [Dudzik 2015]; 2-chloroacetophenone + NADH + H+ <=> (R)-2-chloro-1-phenylethanol + NAD+ (100% (R)-enantiospecific product) [Dudzik 2015]; 2-cyanoacetophenone + NADH + H+ <=> (S)-3-hydroxy-3-phenylpropanenitrile + NAD+ (100% (S)-enantiospecific product) [Dudzik 2015]; 2-fluoroacetophenone + NADH + H+ <=> (S)-2-fluoro-1-phenylethan-1-ol + NAD+ (100% (S)-enantiospecific product) [Dudzik 2015]
Substrates and products in Aromatoleum aromaticum: 3'-aminoacetophenone + NADH + H+ <=> (S)-1-(3-aminophenyl)ethanol + NAD+ (100% (S)-enantiospecific product) [Dudzik 2015]; 3'-bromoacetophenone + NADH + H+ <=> (S)-1-(3-bromophenyl)ethanol + NAD+ (100% (S)-enantiospecific product) [Dudzik 2015]; 3'-chloroacetophenone + NADH + H+ <=> (S)-1-(3-chlorophenyl)ethanol + NAD+ (100% (S)-enantiospecific product) [Dudzik 2015]; 3'-fluoroacetophenone + NADH + H+ <=> (S)-1-(3-fluorophenyl)ethanol + NAD+ (100% (S)-enantiospecific product) [Dudzik 2015]; 3'-hydroxyacetophenone + NADH + H+ <=> (S)-3-[(1)-1-hydroxyethyl]phenol + NAD+ (100% (S)-enantiospecific product) [Dudzik 2015]; 3'-methoxyacetophenone + NADH + H+ <=> (S)-1-(3-methoxyphenyl)ethanol + NAD+ (100% (S)-enantiospecific product) [Dudzik 2015]; 3'-methylacetophenone + NADH + H+ <=> (S)-1-(3-methylphenyl)ethanol + NAD+ (100% (S)-enantiospecific product) [Dudzik 2015]; 3-(3-bromo-phenyl)-3-oxo-propionic acid methyl ester + NADH + H+ <=> (S)-methyl 3-(3-bromophenyl)-3-hydroxypropanoate + NAD+ (100% (S)-enantiospecific product) [Dudzik 2015]; 3-(3-chloro-phenyl)-3-oxo-propionic acid methyl ester + NADH + H+ <=> (S)-methyl 3-(3-chlorophenyl)-3-hydroxypropanoate + NAD+ (100% (S)-enantiospecific product) [Dudzik 2015]; 3-(3-fluoro-phenyl)-3-oxo-propionic acid methyl ester + NADH + H+ <=> (S)-methyl 3-(3-fluorophenyl)-3-hydroxypropanoate + NAD+ (100% (S)-enantiospecific product) [Dudzik 2015]; 3-(3-methoxyphenyl)-3-oxo-propionic acid methylester + NADH + H+ <=> (S)-methyl 3-hydroxy-3-(3-methoxyphenyl)propanoate + NAD+ (100% (S)-enantiospecific product) [Dudzik 2015]; 3-(4-methoxy-phenyl)-3-oxo-propionic acid methyl ester + NADH + H+ <=> (S)-methyl 3-hydroxy-3-(4-methoxyphenyl)propanoate + NAD+ (100% (S)-enantiospecific product) [Dudzik 2015]; 3-acetylpyridine + NADH + H+ <=> (S)-1-(pyridin-3-yl)ethanol + NAD+ (100% (S)-enantiospecific product) [Dudzik 2015]; 3-coumaranone + NADH + H+ <=> (S)-2,3-dihydro-1-benzofuran-3-ol + NAD+ (100% (S)-enantiospecific product) [Dudzik 2015]; 4'-acetyl acetophenone + NADH + H+ <=> (S)-1-(4-(1-hydroxy-ethyl)-phenyl)-ethanol + NAD+ (100% (S)-enantiospecific product) [Dudzik 2015]; 4'-acetylbiphenyl + NADH + H+ <=> (S)-1-(biphenyl-4-yl)ethanol + NAD+ (100% (S)-enantiospecific product) [Dudzik 2015]; 4'-acetylphenyl methanesulfonate + NADH + H+ <=> (S)-4-(1-hydroxyethyl)phenyl methanesulfonate + NAD+ (100% (S)-enantiospecific product) [Dudzik 2015]; 4'-aminoacetophenone + NADH + H+ <=> (S)-1-(4-aminophenyl)ethanol + NAD+ (50% (S)-enantiospecific product) [Dudzik 2015]
Substrates and products in Aromatoleum aromaticum: 4'-bromoacetophenone + NADH + H+ <=> (S)-1-(4-bromophenyl)ethanol + NAD+ (100% (S)-enantiospecific product) [Dudzik 2015]; 4'-chloroacetophenone + NADH + H+ <=> (S)-1-(4-chlorophenyl)ethanol + NAD+ (100% (S)-enantiospecific product) [Dudzik 2015]; 4'-ethylacetophenone + NADH + H+ <=> (S)-1-(4-ethylphenyl)ethanol + NAD+ (100% (S)-enantiospecific product) [Dudzik 2015]; 4'-fluoroacetophenone + NADH + H+ <=> (S)-1-(4-fluorophenyl)ethanol + NAD+ (100% (S)-enantiospecific product) [Dudzik 2015]; 4'-hydroxyacetophenone + NADH + H+ <=> (S)-4-(1-hydroxyethyl)phenol + NAD+ (90% (S)-enantiospecific product) [Dudzik 2015]; 4'-methoxyacetophenone + NADH + H+ <=> (S)-1-(4-methoxyphenyl)ethanol + NAD+ (100% (S)-enantiospecific product) [Dudzik 2015]; 4'-nitroacetophenone + NADH + H+ <=> (S)-1-(4-nitrophenyl)ethanol + NAD+ (100% (S)-enantiospecific product) [Dudzik 2015]; 4-acetylbenzonitrile + NADH + H+ <=> (S)-4-(1-hydroxyethyl)benzonitrile + NAD+ (100% (S)-enantiospecific product) [Dudzik 2015]; 4-acetylpyridine + NADH + H+ <=> (S)-1-(pyridin-4-yl)ethanol + NAD+ (100% (S)-enantiospecific product) [Dudzik 2015]; 6-hydroxy-1-indanone + NADH + H+ <=> (S)-2,3-dihydro-1H-indene-1,6-diol + NAD+ (100% (S)-enantiospecific product) [Dudzik 2015]; acetophenone + NADH + H+ <=> (S)-1-phenylethanol + NAD+ (100% (S)-enantiospecific product) [Dudzik 2015]; methyl (4-chlorobenzoyl)acetate + NADH + H+ <=> (S)-methyl 3-(4-chlorophenyl)-3-hydroxypropanoate + NAD+ (100% (S)-enantiospecific product) [Dudzik 2015]; methyl 3-(4-ethylphenyl)-3-oxopropanoate + NADH + H+ <=> (S)-methyl 3-(4-ethylphenyl)-3-hydroxypropanoate + NAD+ (100% (S)-enantiospecific product) [Dudzik 2015]; methyl 3-(4-methylphenyl)-3-oxopropanoate + NADH + H+ <=> (S)-methyl 3-hydroxy-3-(4-methylphenyl)propanoate + NAD+ (100% (S)-enantiospecific product) [Dudzik 2015]; methyl 3-oxo-3-phenylpropanoate + NADH + H+ <=> (S)-methyl 3-hydroxy-3-phenylpropanoate + NAD+ (100% (S)-enantiospecific product) [Dudzik 2015]; methyl 4-bromobenzoylacetate + NADH + H+ <=> (S)-methyl 3-(4-bromophenyl)-3-hydroxypropanoate + NAD+ (100% (S)-enantiospecific product) [Dudzik 2015]; methyl 4-fluorobenzoylacetate + NADH + H+ <=> (S)-methyl 3-(4-fluorophenyl)-3-hydroxypropanoate + NAD+ (100% (S)-enantiospecific product) [Dudzik 2015]; application of PEDH for asymmetric reduction of 42 prochiral ketones and 11 beta-keto esters to enantiopure secondary alcohols, high enantioselectivity of the reaction, substrate binding mechanism analysis by molecular docking, modeling of enzyme-substrate complexes, overview [Dudzik 2015]
Substrates and products in Aromatoleum aromaticum: propiophenone + NADH + H+ <=> (S)-1-phenylpropan-1-ol + NAD+ (100% (S)-enantiospecific product) [Dudzik 2015]
Cofactors in Aromatoleum aromaticum: NAD+ [Dudzik 2015]; NADH [Dudzik 2015]
KM in Aromatoleum aromaticum: kinetics [Dudzik 2015]
Function in Aromatoleum aromaticum: evolution (the enzyme belongs to the short-chain dehydrogenase/reductase family) [Dudzik 2015]; metabolism (strain EbN1 produces (S)-1-phenylethanol via a direct anaerobic oxidation of ethylbenzene by the molybdenum enzyme ethylbenzene dehydrogenase. In the second step of the pathway, PEDH catalyzes the stereospecific conversion of (S)-1-phenylethanol to acetophenone and is also capable to catalyze the industrially important reverse reaction, namely, NADH-dependent enantioselective reduction of acetophenone to (S)-1-phenylethanol) [Dudzik 2015]
pH optimum in Aromatoleum aromaticum: 5.5 (ketone reduction) [Dudzik 2015]; 5.8 (alcohol oxidation) [Dudzik 2015]
Temperature optimum in Aromatoleum aromaticum: 30 °C [Dudzik 2015]

Protein in Candida viswanathii: studied in [Soni 2007]
Substrates and products in Candida viswanathii: 2'-fluoroacetophenone + NADH + H+ -> (1S)-1-(2-fluorophenyl)ethanol + NAD+ (102% of the activity with acetophenone) [Soni 2007]; 3'-fluoroacetophenone + NADH + H+ -> (1S)-1-(3-fluorophenyl)ethanol + NAD+ (102% of the activity with acetophenone) [Soni 2007]; 4'-acetoxy acetophenone + NADH + H+ -> (1S)-1-(4-acetoxyphenyl)ethanol + NAD+ (80% of the activity with acetophenone) [Soni 2007]; 4'-acetyl pyridine + NADH + H+ -> (1S)-1-(pyridin-4-yl)ethanol + NAD+ (98% of the activity with acetophenone; product: 102% of the activity with acetophenone, enantiomeric excess of more than 99% for (S)-configuration of product) [Soni 2007]; 4'-bromoacetophenone + NADH + H+ -> (1S)-1-(4-bromophenyl)ethanol + NAD+ (82% of the activity with acetophenone) [Soni 2007]; 4'-chloroacetophenone + NADH + H+ -> (1S)-1-(4-chlorophenyl)ethanol + NAD+ (83% of the activity with acetophenone) [Soni 2007]; 4'-fluoroacetophenone + NADH + H+ -> (1S)-1-(4-fluorophenyl)ethanol + NAD+ (117% of the activity with acetophenone) [Soni 2007]; 4'-iodoacetophenone + NADH + H+ -> (1S)-1-(4-iodophenyl)ethanol + NAD+ (31% of the activity with acetophenone) [Soni 2007]; acetophenone + NADH + H+ -> (1S)-1-phenylethanol + NAD+ (product: enantiomeric excess of more than 99% for (S)-configuration of product) [Soni 2007]
Cofactors in Candida viswanathii: NAD+ [Soni 2007]; NADH [Soni 2007]
Activators (+) in Candida viswanathii: 2-mercaptoethanol (2 mM, 115% of initial activity) [Soni 2007]
Inhibitors (-) in Candida viswanathii: 4-hydroxy mercuribenzoate (2 mM, 5% residual activity) [Soni 2007]; AgNO3 (2 mM, complete inhibition) [Soni 2007]; citrate (2 mM, 28% residual activity) [Soni 2007]; Co(NO3)2 (2 mM, 59% residual activity) [Soni 2007]; CuSO4 (2 mM, complete inhibition) [Soni 2007]; D-cysteine (2 mM, 8% residual activity) [Soni 2007]; diethyldicarbonate (2 mM, 30% residual activity) [Soni 2007]; EDTA (2 mM, 49% residual activity) [Soni 2007]; FeCl3 (2 mM, 2% residual activity) [Soni 2007]; glutathione (2 mM, 31% residual activity) [Soni 2007]; guanidinium hydrochloride (1 M, 1.5% residual activity) [Soni 2007]; hydroxylamine (2 mM, 23% residual activity) [Soni 2007]; Hydroxyquinoline (2 mM, 18% residual activity) [Soni 2007]; L-cysteine (2 mM, 12% residual activity) [Soni 2007]; MgCl2 (2 mM, 75% residual activity) [Soni 2007]; MnSO4 (2 mM, 53% residual activity) [Soni 2007]; not inhibitory at 2 mM: BaCl2, CaCO3, NaCl [Soni 2007]; N-ethylmaleimide (2 mM, 5% residual activity) [Soni 2007]; NiCl2 (2 mM, 24% residual activity) [Soni 2007]; o-phenanthroline (2 mM, 9% residual activity) [Soni 2007]; oxalate (2 mM, 26% residual activity) [Soni 2007]; Pb(OAc)2 (2 mM, 8% residual activity) [Soni 2007]; potassium iodide (1 M, 1.4% residual activity) [Soni 2007]; Sodium azide (2 mM, 35% residual activity) [Soni 2007]; sodium dodecylsulfate (1% w/v, 6% residual activity) [Soni 2007]; tartarate (2 mM, 21% residual activity) [Soni 2007]; Triton X-100 (1% w/v, 67% residual activity) [Soni 2007]; Tween 80 (1% w/v, 26.5% residual activity) [Soni 2007]; Urea (1 M, 5.8% residual activity) [Soni 2007]; ZnSO4 (2 mM, 2% residual activity) [Soni 2007]
KM in Candida viswanathii: 0.153 mM for acetophenone (pH 7.0, 25°C) [Soni 2007]; 0.157 mM for NADH (pH 7.0, 25°C) [Soni 2007]
Specific activity in Candida viswanathii: 358.6 µmol/min/mg (pH 7.0, 25°C) [Soni 2007]
Subunits in Candida viswanathii: tetramer (4 * 29000, SDS-PAGE) [Soni 2007]
Molecular weight in Candida viswanathii: 29000 Da (4 * 29000, SDS-PAGE) [Soni 2007]; 120000 Da (gel filtration) [Soni 2007]
pH optimum in Candida viswanathii: 7 [Soni 2007]
pH range in Candida viswanathii: 6.5-7 (more than 80% of maximum activity) [Soni 2007]
Temperature optimum in Candida viswanathii: 60 °C [Soni 2007]
Temperature range in Candida viswanathii: 20 °C (54% of maximum activity) [Soni 2007]; 75 °C (61% of maximum activity) [Soni 2007]
Thermal stability in Candida viswanathii: 25 °C (phosphate buffer, pH 7.0, 7 h, 80% residual activity) [Soni 2007]
Storage in Candida viswanathii: -20°C, phosphate buffer, pH 7.0, presence of 2-mercaptoethanol and phenylmethyl sulfonylfluoride, stable for at least 3 months [Soni 2007]
Organic solvents in Candida viswanathii: dimethyl formamide (15% v/v, 16% residual activity) [Soni 2007]; dimethyl sulfoxide (15% v/v, 16% residual activity) [Soni 2007]; dioxane (34% v/V, 16% residual activity) [Soni 2007]; Ethanol (15% v/v, 48% residual activity) [Soni 2007]; isopropanol (15% v/v, 2.5% residual activity) [Soni 2007]; Pyridine (15% v/v, 0.4% residual activity) [Soni 2007]; tetrahydrofuran (15% v/v, 11% residual activity) [Soni 2007]

Protein in Nocardia fusca AKU 2123: studied in [Xie 1999]
Substrates and products in Nocardia fusca AKU 2123: (R)-1-phenylethanol + NAD+ <=> 1-phenylethanone + NADH + H+ (0.9% of the activity with (RS)-2-hexanol) [Xie 1999]; (R)-1-phenylethanol + NAD+ <=> 1-phenylethanone + NADH + H+ (21% of the activity with (RS)-2-hexanol) [Xie 1999]; (R)-2-butanol + NAD+ <=> 2-butanone + NADH + H+ (6% of the activity with (RS)-2-hexanol) [Xie 1999]; (R)-2-hexanol + NAD+ <=> 2-hexanone + NADH + H+ (30% of the activity with (RS)-2-hexanol) [Xie 1999]; (R)-2-pentanol + NAD+ <=> 2-pentanone + NADH + H+ (15% of the activity with (RS)-2-hexanol) [Xie 1999]; (R)-3-butyn-2-ol + NAD+ <=> but-3-yn-2-one + NADH + H+ (0.5% of the activity with (RS)-2-hexanol) [Xie 1999]; (R)-3-pentyn-2-ol + NAD+ <=> pent-3-yn-2-one + NADH + H+ (5.6% of the activity with (RS)-2-hexanol) [Xie 1999]; (S)-2-butanol + NAD+ <=> 2-butanone + NADH + H+ (27% of the activity with (RS)-2-hexanol) [Xie 1999]; (S)-2-hexanol + NAD+ <=> 2-hexanone + NADH + H+ (121% of the activity with (RS)-2-hexanol) [Xie 1999]; (S)-2-hexanol + NAD+ <=> 2-hexanone + NADH + H+ (reaction is stereoselective) [Xie 1999]; (S)-2-pentanol + NAD+ <=> 2-pentanone + NADH + H+ (91% of the activity with (RS)-2-hexanol) [Xie 1999]; (S)-3-butyn-2-ol + NAD+ <=> but-3-yn-2-one + NADH + H+ (6.9% of the activity with (RS)-2-hexanol) [Xie 1999]; (S)-3-pentyn-2-ol + NAD+ <=> pent-3-yn-2-one + NADH + H+ (33% of the activity with (RS)-2-hexanol) [Xie 1999]; 1-hexanal + NADH + H+ <=> hexan-1-ol + NAD+ (254% of the activity with (RS)-2-hexanol) [Xie 1999]; 2-decanone + NADH + H+ <=> (S)-2-decanol + NAD+ (159% of the activity with (RS)-2-hexanol; product: reaction is stereoselective) [Xie 1999]; 2-heptanone + NADH + H+ <=> (S)-2-heptanol + NAD+ (334% of the activity with (RS)-2-hexanol; product: reaction is stereoselective) [Xie 1999]; 2-hexanone + NADH + H+ <=> (S)-2-hexanol + NAD+ (225% of the activity with (RS)-2-hexanol; product: reaction is stereoselective) [Xie 1999]; 2-octanone + NADH + H+ <=> (S)-2-octanol + NAD+ (223% of the activity with (RS)-2-hexanol; product: reaction is stereoselective) [Xie 1999]; 6-methyl-5-hepten-2-one + NADH + H+ <=> (S)-6-methyl-5-hepten-2-ol + NAD+ (product: 188% of the activity with (RS)-2-hexanol) [Xie 1999]; ethyl (R)-4-chloro-3-hydroxybutanoate + NAD+ <=> ethyl 4-chloro-3-oxobutanoate + NADH + H+ (product: 38.1% of the activity with (RS)-2-hexanol) [Xie 1999]; ethyl 4-chloro-3-oxobutanoate + NADH + H+ <=> ethyl (R)-4-chloro-3-hydroxybutanoate + NAD+ [Xie 1999]; primary alcohols are not accepted as substrate [Xie 1999]
Substrates and products in Nocardia fusca AKU 2123: n-valeraldehyde + NADH + H+ <=> ? + NAD+ (84% of the activity with (RS)-2-hexanol) [Xie 1999]; pyruvic acid ethyl ester + NADH + H+ <=> ? + NAD+ (225% of the activity with (RS)-2-hexanol) [Xie 1999]
Cofactors in Nocardia fusca AKU 2123: NADPH cannot substitute for NADH [Xie 1999]; NAD+ [Xie 1999]; NADH [Xie 1999]
Inhibitors (-) in Nocardia fusca AKU 2123: AgNO3 (2 mM, no% residual activity) [Xie 1999]; CdCl2 (2 mM, 6.6% residual activity) [Xie 1999]; EDTA (2 mM, 56% residual activity) [Xie 1999]; HgCl2 (2 mM, no residual activity) [Xie 1999]; iodoacetate (2 mM, 67% residual activity) [Xie 1999]; o-phenanthroline (2 mM, 0.4% residual activity) [Xie 1999]; trypaflavine (1 mM, 7.7% residual activity) [Xie 1999]
KM in Nocardia fusca AKU 2123: 0.33 mM for (S)-2-hexanol (30°C, pH 7.5) [Xie 1999]; 1.6 mM for (S)-3-pentyn-2-ol (30°C, pH 7.5) [Xie 1999]; 2.5 mM for 2-Hexanone (30°C, pH 7.5) [Xie 1999]
Specific activity in Nocardia fusca AKU 2123: 41.5 µmol/min/mg (30°C, pH 7.5) [Xie 1999]
Subunits in Nocardia fusca AKU 2123: tetramer (4 * 39000, SDS-PAGE) [Xie 1999]
Molecular weight in Nocardia fusca AKU 2123: 39000 Da (4 * 39000, SDS-PAGE) [Xie 1999]; 150000 Da (gel filtration) [Xie 1999]
pH range in Nocardia fusca AKU 2123: 5.5-6.5 (reduction reaction) [Xie 1999]; 8.5-9.5 (oxidation reaction) [Xie 1999]
Temperature optimum in Nocardia fusca AKU 2123: 60 °C (oxidation reaction) [Xie 1999]; 65 °C (reduction reaction) [Xie 1999]
pH stability in Nocardia fusca AKU 2123: 5.5-9.5 (30 min, 30°C, more than 90% residual activity) [Xie 1999]
Thermal stability in Nocardia fusca AKU 2123: 40 °C (30 min, pH 7.0, 85% residual activity) [Xie 1999]; 50 °C (30 min, pH 7.0, 50% residual activity) [Xie 1999]

Protein in Candida parapsilosis: studied in [Yamamoto 2002a, Yamamoto 2002b]; scr2 (D5G304) [You 2014]
Substrates and products in Candida parapsilosis: (S)-1,3-butanediol + NAD+ + H+ -> 4-hydroxy-2-butanone + NADH (product: enantioselective oxidation of the (S)-isomer) [Yamamoto 2002a]; ethyl 4-chloro-3-oxobutanoate + NADH + H+ <=> ethyl (R)-4-chloro-3-hydroxybutanoate + NAD+ [Yamamoto 2002b]; 2,3-butanedione + NADPH + H+ -> ? + NADP+ [You 2014]; 4-chloro-3-oxobutanoate + NADH + H+ -> (S)-4-chloro-3-hydroxybutanoate + NAD+ (product: 99% enantiomeric excess of (S)-enantiomer) [You 2014]; ethyl 3-oxobutanoate + NADPH + H+ -> ethyl (S)-3-hydroxybutanoate + NADP+ [You 2014]; ethyl 4-chloro-3-oxobutanoate + NADPH + H+ -> ethyl (S)-4-chloro-3-hydroxybutanoate + NADP+ [You 2014]; methyl 4-chloro-3-oxobutanoate + NADPH + H+ -> methyl (S)-4-chloro-3-hydroxybutanoate + NADP+ [You 2014]; no substrates: cetophenone, 2-hydroxyacetophenone, acetone, butanone, 2-pentanone, 3-pentanone, 2-hexanone, 2-heptanone, 2-octanone, cyclohexanone, acetylacetone, 2,5-hexanedione and 5,5-dimethyl-l,3-cyclohexanedione [You 2014]
Cofactors in Candida parapsilosis: NAD+ [Yamamoto 2002a]; NADH [Yamamoto 2002a]
Activators (+) in Candida parapsilosis: not inhibitory or activating: EDTA, dithiothreitol [You 2014]; Triton X-100 (1%, 112% of initial activity) [You 2014]; Tween-20 (1%, 111% of initial activity) [You 2014]; Tween-80 (1%, 115% of initial activity) [You 2014]
Inhibitors (-) in Candida parapsilosis: Ag+ (1 mM, no residual activity) [You 2014]; Cu2+ (1 mM, no residual activity) [You 2014]; Fe2+ (1 mM, 2.5% residual activity) [You 2014]; Fe3+ (1 mM, 44% residual activity) [You 2014]; Mg2+ (1 mM, 77% residual activity) [You 2014]; not inhibitory or activating: EDTA, dithiothreitol [You 2014]; SDS (1%, no residual activity) [You 2014]; Zn2+ (1 mM, 79% residual activity) [You 2014]
KM in Candida parapsilosis: 6.4 mM for 4-chloro-3-oxobutanoate (pH 6.0, 45°C) [You 2014]
pH optimum in Candida parapsilosis: 6 [You 2014]
Temperature optimum in Candida parapsilosis: 45 °C [You 2014]
Thermal stability in Candida parapsilosis: 30 °C (half-life 16.5 h) [You 2014]; 40 °C (half-life 2.2 h) [You 2014]; 50 °C (half-life 0.05 h) [You 2014]
Organic solvents in Candida parapsilosis: benzene (85% residual activity) [You 2014]; cyclohexane (88% residual activity) [You 2014]; dimethyl formamide (5%, 82% residual activity) [You 2014]; dimethyl phthallate (131% residual activity) [You 2014]; dimethyl sulfoxide (5%, 89% residual activity) [You 2014]; heptane (101% residual activity) [You 2014]; hexane (74% residual activity) [You 2014]; isooctane (106% residual activity) [You 2014]
Cloning in Candida parapsilosis: expression in Escherichia coli [Yamamoto 2002a, Yamamoto 2002b]
Application in Candida parapsilosis: synthesis (synthesis of (R)-1,3-butanediol from its racemate by stereoselective oxidation of the (S)-isomer using (S)-specific secondary alcohol dehydrogenase in whole recombinant Escherichia coli cells. Yield of the (R)-product reaches 72.6 g/l, with a molar recovery yield of 48.4% and an optical purity of 95% enantiomeric excess) [Yamamoto 2002a]; synthesis (production of ethyl (R)-4-chloro-3-hydroxybutanoate using whole recombinant cells of Escherichia coli and 2-propanol as an energy source to regenerate NADH. Yield reaches 36.6 g/l with purity of more than 99% enantiomeric excess and 95.2% conversion) [Yamamoto 2002b]; synthesis (using recombinant Scr2 in an aqueous-organic solvent system with a substrate fed-batch strategy and a final substrate concentration of 1 M, a yield of 95.3% and e.e. of 99% is obtained after 6-h reaction) [You 2014]
Names used in Candida parapsilosis: SADH [Yamamoto 2002a]; Scr2 [You 2014]

References:
[Pennacchio 2008] Pennacchio, A.; Pucci, B.; Secundo, F.; La Cara, F.; Rossi, M.; Raia, C.A. Purification and characterization of a novel recombinant highly enantioselective short-chain NAD(H)-dependent alcohol dehydrogenase from Thermus thermophilus (2008), Appl. Environ. Microbiol., 74, 3949-3958.
[Yamamoto 2002a] Yamamoto, H.; Matsuyama, A.; Kobayashi, Y. Synthesis of (R)-1,3-butanediol by enantioselective oxidation using whole recombinant Escherichia coli cells expressing (S)-specific secondary alcohol dehydrogenase (2002), Biosci. Biotechnol. Biochem., 4, 925-927.
[Xie 1999] Xie, S.-X.; Ogawa, J.; Shimizu, S. NAD+-Dependent (S)-specific secondary alcohol dehydrogenase involved in stereoinversion of 3-pentyn-2ol catalyzed by Nocardia fusca AKU 2123 (1999), Biosci. Biotechnol. Biochem., 63, 1721-1729.
[Yamamoto 2002b] Yamamoto, H.; Matsuyama, A.; Kobayashi, Y. Synthesis of ethyl (R)-4-chloro-3-hydroxybutanoate with recombinant Escherichia coli cells expressing (S)-specific secondary alcohol dehydrogenase (2002), Biosci. Biotechnol. Biochem., 66, 481-483.
[Soni 2007] Soni, P.; Kansal, H.; Banerjee, U.C. Purification and characterization of an enantioselective carbonyl reductase from Candida viswanathii MTCC 5158 (2007), Process Biochem., 42, 1632-1640.
[Rocha-Martin 2009] Rocha-Martin, J.; Vega, D.; Cabrera, Z.; Bolivar, J.; Fernandez-Lafuente, R.; Berenguer, J.; Guisan, J. Purification, immobilization and stabilization of a highly enantioselective alcohol dehydrogenase from Thermus thermophilus HB27 cloned in E. coli (2009), Process Biochem., 44, 1004-1012.
[You 2014] You, Z.Y.; Liu, Z.Q.; Zheng, Y.G. Characterization of a newly synthesized carbonyl reductase and construction of a biocatalytic process for the synthesis of ethyl (S)-4-chloro-3-hydroxybutanoate with high space-time yield (2014), Appl. Microbiol. Biotechnol., 98, 1671-1680.
[Dudzik 2015] Dudzik, A.; Snoch, W.; Borowiecki, P.; Opalinska-Piskorz, J.; Witko, M.; Heider, J.; Szaleniec, M. Asymmetric reduction of ketones and beta-keto esters by (S)-1-phenylethanol dehydrogenase from denitrifying bacterium Aromatoleum aromaticum (2015), Appl. Microbiol. Biotechnol., 99, 5055-5069 .